Organism: Agrobacterium tumefaciens str. C58 (Cereon)
Source: RegPrecise 3
Regulator type: RNA regulatory element
Size: 1 genes in 1 operons
Method: comparative genomics reconstruction; positions are relative to the first gene's start codon

Regulated operons:
Operon trpEG
  Element: ACTGGTGGTGGAGCA... at -137 (score 18)
  trpEG (Atu2289): Anthranilate synthase, aminase component (EC 4.1.3.27) / Anthranilate synthase, amidotransferase component (EC 4.1.3.27) @ Para-aminobenzoate synthase, amidotransferase component (EC 2.6.1.85) # TrpAa/TrpAb@PabAb

Regulon: Trp_leader regulon
Biological process: Tryptophan biosynthesis
Regulator family: RF00513
Regulog: Trp_leader - Rhizobiales
